Kinase or kinase group: KDR (kinase insert domain protein receptor)
Species: Mus musculus
Database: Phospho.ELM

Substrates and sites (1):
- Kdr (kinase insert domain protein receptor): Y1212 EEEVCDPKFHYDNTAGISHYL; PMID 12023952, 15107818
